EC 1.8.3.2: thiol oxidase (BRENDA) (part 1 of 4)
Reaction: 2 R'C(R)SH +
Synonyms: Ac92, ALR, ALRp, DTT-oxidase, E10R, egg white oxidase, Ero1, Ero1p, ERV/ALR sulfhydryl oxidase, Erv1, Erv1p, Erv2, ERv2p, FAD-linked sulfhydryl oxidase ALR, FAD-sulfhydryl oxidase, flavin adenine dinucleotide-linked sulfhydryl oxidase, hepatic regenerative stimulator substance, hepatopoietin, mitochondrial FAD-linked sulfhydryl oxidase ERV1, More, neuroblastoma-derived sulfhydryl oxidase, oxidase, thiol, pB119L, protein pB119L, QSCN6, QSOX, QSOx1, QSOX2, Quiescin Q6, quiescin Q6 sulfhydryl oxidase, quiescin Q6/sulfhydryl oxidase, quiescin sulfhydryl oxidase, quiescin sulhydryl oxidase, quiescin-like flavin-dependent sulfhydryl oxidase, Quiescin-sulfhydryl oxidase, quiescin/sulfhydryl oxidase, quiescin/sulphydryl oxidase, rQSOX, Sox1, Sox2, SOXN, sulfhydryl oxidase, sulfhydryl oxidase SOx-3, sulphydryl oxidase, thiooxidase
KEGG pathways: Glutathione metabolism
MetaCyc pathways: gliotoxin biosynthesis

Clare, D.A.; Pinnix, I.B.; Lecce, J.G.; Horton, H.R. Purification and properties of sulfhydryl oxidase from bovine pancreas (1988), Arch. Biochem. Biophys., 265, 351-361.
Organisms: Bos taurus
Substrates and products: 5,5'-dithiobis(2-nitrobenzoic acid) + O2 -> ? + H2O; Gly-Gly-L-Cys + O2 -> ? + H2O; GSH + O2 + O2 -> GSSG + H2O; N-acetylcysteine + O2 -> ? + H2O; reductively denatured ribonuclease A + O2 -> renatured ribonuclease + H2O (reductively denatured pancreatic ribonuclease A)
KM: 2.35 mM for N-acetyl-L-Cys; 6.31 mM for Gly-Gly-L-Cys; 8.16 mM for GSH
Specific activity: 10 µmol/min/mg
Source tissue: milk; pancreas
Subunits: x * 90000, may exist in an aggregated molecular form, SDS-PAGE
Molecular weight: 90000 Da (x * 90000, may exist in an aggregated molecular form, SDS-PAGE)

Goldsmith, L.A. Sulfhydryl oxidase from rat skin (1987), Methods Enzymol., 143, 510-515.
Organisms: Rattus norvegicus
Substrates and products: 2-mercaptoethanol + O2 -> ? + H2O (3.7% of the activity with dithiothreitol); 5,5'-dithiobis(2-nitrobenzoic acid) + O2 -> ? + H2O; D-penicillamine + O2 -> ? + H2O (33% of the activity with dithiothreitol); dithioerythritol + O2 -> ? + H2O; dithiothreitol + O2 -> ? + H2O; GSH + O2 + O2 -> GSSG + H2O (0.7% of the activity with dithiothreitol); L-Cys + O2 -> ? + H2O (17% of the activity with dithiothreitol); N-acetylcysteine + O2 -> ? + H2O (4.6% of the activity with dithiothreitol); reductively denatured ribonuclease A + O2 -> renatured ribonuclease + H2O
Metals and ions: copper (native activity is increased 2fold)
Inhibitors (-): dithiothreitol (at high concentrations); iodoacetamide; iodoacetic acid
Source tissue: skin
Subunits: monomer (1 * 66000, SDS-PAGE)
Molecular weight: 66000 Da (gel filtration)
pH optimum: 8-8.2 (oxidation of 5,5'-dithiobis(2-nitrobenzoic acid) and reactivation of ribonuclease)
Thermal stability: dithiothreitol, 1 mM, increases the stability to heating; 60 °C (15 min, 85% loss of activity. 30 min, complete loss of activity)

Swaisgood, H.E.; Horton, H.R. Sulfhydryl oxidase from milk (1987), Methods Enzymol., 143, 504-510.
Organisms: Bos taurus
Substrates and products: GSH + O2 + O2 -> GSSG + H2O
Specific activity: 24 µmol/min/mg
Localisation: vesicular fraction
Source tissue: milk
Purification: transient covalent affinity chromatography with cysteinyl-CPG-glass

Janolino, V.G.; Swaisgood, H.E. Sulfhydryl oxidase-catalyzed formation of disulfide bonds in reduced ribonuclease (1987), Arch. Biochem. Biophys., 258, 265-271.
Organisms: Bos taurus
Substrates and products: cysteamine + O2 -> ? + H2O; D-Cys + O2 -> ? + H2O; GSH + O2 + O2 -> GSSG + H2O; L-Cys + O2 -> ? + H2O; N-acetylcysteine + O2 -> ? + H2O; reduced ribonuclease + O2 <=> ribonuclease + H2O; reductively denatured ribonuclease A + O2 -> renatured ribonuclease + H2O
Inhibitors (-): ribonuclease (substrate inhibition above 0.04 mM)
KM: 0.0174 mM for Reduced ribonuclease (corresponds to a sulfhydryl concentration of 0.14 mM); 0.805 mM for L-Cys; 0.966 mM for L-Cys; 1.13 mM for N-acetyl-L-Cys; 1.25 mM for cysteamine
Localisation: vesicular fraction
Source tissue: milk

Lash, L.H.; Jones, D.P. Purification and properties of the membranal thiol oxidase from porcine kidney (1986), Arch. Biochem. Biophys., 247, 120-130.
Organisms: Sus scrofa
Substrates and products: cysteamine + O2 -> ? + H2O; dithiothreitol + O2 -> ? + H2O; GSH + O2 + O2 -> GSSG + H2O; L-Cys + O2 -> ? + H2O; N-acetylcysteine + O2 -> ? + H2O
Metals and ions: copper (contains 1 mol copper per subunit, in a binuclear complex)
Inhibitors (-): H2O2; L-(alphaS,5S)-alpha-Amino-3-chloro-4,5-dihydro-5-isoxazoleacetic acid; NEM
KM: 0.42 mM for L-Cys; 0.51 mM for dithiothreitol; 0.73 mM for GSH; 1.6 mM for cysteamine; 3.3 mM for N-acetylcysteine
Localisation: plasma membrane
Source tissue: kidney (cortex)
Subunits: dimer (2 * 70000, also aggregates to larger multimers, SDS-PAGE)
Molecular weight: 70000 Da (2 * 70000, also aggregates to larger multimers, SDS-PAGE); 120000 Da (gel filtration)

Sliwkowski, M.X.; Swaisgood, H.E.; Clare, D.A.; Horton, H.R. Kinetic mechanism and specificity of bovine milk sulphydryl oxidase (1984), Biochem. J., 220, 51-55.
Organisms: Bos taurus
Reaction and mechanism: 2 R'C(R)SH + O2 = R'C(R)S-S(R)CR' + H2O2 (ter bi substituted mechanism, O2 binds first)
Substrates and products: cysteamine + O2 -> ? + H2O; D-Cys + O2 -> ? + H2O; GSH + O2 + O2 -> GSSG + H2O; L-Cys + O2 -> ? + H2O; N-acetylcysteine + O2 -> ? + H2O
KM: 0.77 mM for O2; 0.805 mM for L-Cys; 0.966 mM for L-Cys; 1.13 mM for N-acetyl-L-Cys; 1.25 mM for cysteamine; 3.16 mM for GSH
Source tissue: milk

Clare, D.A.; Horton, H.R.; Stabel, T.J.; Swaisgood, H.E.; Lecce, J.G. Tissue distribution of mammalian sulfhydryl oxidase (1984), Arch. Biochem. Biophys., 230, 138-145.
Organisms: Bos taurus, Capra hircus, Homo sapiens, Rattus norvegicus, Sus scrofa
Substrates and products: GSH + O2 + O2 -> GSSG + H2O [Homo sapiens, Rattus norvegicus, Sus scrofa, Bos taurus]
Source tissue: kidney [Rattus norvegicus, Sus scrofa]; mammary gland [Rattus norvegicus]; milk [Homo sapiens, Rattus norvegicus, Sus scrofa, Bos taurus, Capra hircus]; pancreas [Rattus norvegicus, Bos taurus]

Schmelzer, C.H.; Phillips, C.; Swaisgood, H.E.; Horton, H.R. Immunological similarity of milk sulfhydryl oxidase and kidney glutathione oxidase (1984), Arch. Biochem. Biophys., 228, 681-685.
Organisms: Bos taurus
Substrates and products: GSH + O2 + O2 -> GSSG + H2O
Localisation: membrane
Source tissue: kidney (cortex); milk

Lash, L.H.; Jones, D.P. Characterization of the membrane-associated thiol oxidase activity of rat small-intestinal epithelium (1983), Arch. Biochem. Biophys., 225, 344-352.
Organisms: Rattus norvegicus
Substrates and products: GSH + O2 + O2 -> GSSG + H2O
Metals and ions: copper (involved in catalysis)
Inhibitors (-): Bathocuproine disulfonate (0.5 mM, 89% inhibition); EDTA (5 mM, 93% inhibition); H2O2 (0.1 mM, 89% inhibition); NEM (1 mM, 86% inhibition)
Localisation: plasma membrane (associated to basal-lateral region of the plasma membrane)
Source tissue: small intestine (epithelium)

Swaisgood, H.E.; Sliwkowski, M.X.; Skudder, P.J.; Janolino, V.G. Sulfhydryl oxidase: characterization and application for flavor modification of UHT milk (1982), Util. Enzymes Technol. Aliment. , Symp. Int. (Dupuy, P. , ed. ), Tech. Doc. Lavoisier Paris, , 229-235.
Organisms: Bos taurus
Substrates and products: cysteamine + O2 -> ? + H2O; D-Cys + O2 -> ? + H2O; GSH + O2 + O2 -> GSSG + H2O; L-Cys + O2 -> ? + H2O; N-acetylcysteine + O2 -> ? + H2O
KM: 0.34 mM for GSH; 0.8 mM for L-Cys; 1.33 mM for D-Cys; 3.85 mM for N-acetyl-L-Cys; 30 mM for cysteamine
Source tissue: milk
Application: nutrition (flavor modification of ultra-high temperature milk)

Lash, L.H.; Jones, D.P. Localization of the membrane-associated thiol oxidase of rat kidney to the basal-lateral plasma membrane (1982), Biochem. J., 203, 371-376.
Organisms: Rattus norvegicus
Localisation: plasma membrane associated to basal-lateral region of the plasma membrane
Source tissue: kidney

Swaisgood, H.E. Sulphadryl oxidase: properties and application (1986), Enzyme Microb. Technol., 2, 265-272.
Organisms: Bos taurus
Substrates and products: 2-nitro-5-thiobenzoic acid + O2 -> ? + H2O; cysteamine + O2 -> ? + H2O; D-Cys + O2 -> ? + H2O; GSH + O2 + O2 -> GSSG + H2O; L-Cys + O2 -> ? + H2O; enzyme does not catalyze thiol-disulfide interchange; N-acetylcysteine + O2 -> ? + H2O
Metals and ions: Iron (contains enzyme-bound iron)
Inhibitors (-): diazabicyclooctane; guanine; o-Dianisidine; o-phenylenediamine
KM: 0.3 mM for GSH; 0.8 mM for L-Cys; 1.33 mM for D-Cys; 3.85 mM for N-acetyl-L-Cys; 30 mM for cysteamine; 100 mM for 2-nitro-5-thiobenzoic acid
Source tissue: milk
Subunits: x * 89000, SDS-PAGE
Molecular weight: 89000 Da (x * 89000, SDS-PAGE)
Stability: crosslinked immobilized enzyme is very stable to urea; immobilized enzyme, 10% ethanol, 0.01% H2O2, or in 0.02% sodium azide, loss of only small amounts of activity
Application: nutrition (elimination of cooked flavour in ultra-high temperature commercially sterile milk, may have other applications for flavour modification)

Takamori, K.; Thorpe, J.M.; Goldsmith, L.A. Skin sulfhydryl oxidase. Purification and some properties (1980), Biochim. Biophys. Acta, 615, 309-323.
Organisms: Rattus norvegicus
Substrates and products: 2-mercaptoethanol + O2 -> ? + H2O (3.7% of the activity with dithiothreitol); 5,5'-dithiobis(2-nitrobenzoic acid) + O2 -> ? + H2O; D-penicillamine + O2 -> ? + H2O (33% of the activity with dithiothreitol); dithioerythritol + O2 -> ? + H2O; dithiothreitol + O2 -> ? + H2O; GSH + O2 + O2 -> GSSG + H2O (0.7% of the activity with dithiothreitol); L-Cys + O2 -> ? + H2O (17% of the activity with dithiothreitol); N-acetylcysteine + O2 -> ? + H2O (4.6% of the activity with dithiothreitol); reductively denatured ribonuclease A + O2 -> renatured ribonuclease + H2O
Activators (+): Triton X-100 (0-0.1% concentration, at most 30% activation)
Inhibitors (-): iodoacetamide (moderate); iodoacetic acid (moderate)
Specific activity: 9.515 µmol/min/mg
Source tissue: skin
Subunits: monomer (1 * 66000, SDS-PAGE)
Molecular weight: 66000 Da (gel filtration)
Thermal stability: dithiothreitol, 1 mM, increases the stability to heating; 60 °C (15 min, 85% loss of activity. 30 min, complete loss of activity)
Storage: 4°C, stable for at least 2 weeks

Chang, T.S.K.; Morton, B. Epididymal sulfhydryl oxidase: a sperm-protective enzyme from the male reproductive tract (1975), Biochem. Biophys. Res. Commun., 66, 309-315.
Organisms: Mesocricetus auratus
Natural substrates and products: enzyme appears to protect sperm structure and function against damage by endogeneous sulfhydryls
Substrates and products: 2-mercaptoethanol + O2 -> ? + H2O; dithiothreitol + O2 -> ? + H2O; GSH + O2 + O2 -> GSSG + H2O (13.5% of the activity with dithiothreitol); L-Cys + O2 -> ? + H2O (20.3% of the activity with dithiothreitol); N-acetylcysteine + O2 -> ? + H2O (12.6% of the activity with dithiothreitol); thioglycolate + O2 -> ? + H2O (11.1% of the activity with dithiothreitol)
Inhibitors (-): azide
Source tissue: cauda epididymis

Janolino, V.G.; Swaisgood, H.E. Isolation and characterization of sulfhydryl oxidase from bovine milk (1975), J. Biol. Chem., 250, 2532-2538.
Organisms: Bos taurus
Substrates and products: GSH + O2 + O2 -> GSSG + H2O; reductively denatured ribonuclease A + O2 -> renatured ribonuclease + H2O
Metals and ions: Iron (iron appears to be required for enzymatic activity)
Inhibitors (-): EDTA; GSSG (substrate inhibition above 0.8 mM)
KM: 0.09 mM for GSH
Specific activity: 103.8 µmol/min/mg
Source tissue: milk
Post-translational modification: glycoprotein (contains 11% carbohydrate)
Subunits: x * 89000, SDS-PAGE
Molecular weight: 89000 Da (x * 89000, SDS-PAGE)
pH optimum: 6.8-7
Temperature optimum: 35 °C

Lash, L.H.; Jones, D.P.; Orrenius, S. The renal thiol (glutathione) oxidase. Subcellular localization and properties (1984), Biochim. Biophys. Acta, 779, 191-200.
Organisms: Bos taurus, Rattus norvegicus
Substrates and products: dithiothreitol + O2 -> ? + H2O [Rattus norvegicus]; GSH + O2 + O2 -> GSSG + H2O [Rattus norvegicus, Bos taurus]; L-Cys + O2 -> ? + H2O [Rattus norvegicus, Bos taurus]; N-acetylcysteine + O2 -> ? + H2O [Rattus norvegicus, Bos taurus]
Cofactors: FAD (enzyme from seminal vesicles) [Rattus norvegicus]
Metals and ions: copper (enzyme from kindney and small intestine) [Rattus norvegicus]; Iron [Bos taurus]
Inhibitors (-): Bathocuproine disulfonate [Rattus norvegicus]; diethyldithiocarbamate [Rattus norvegicus]; EDTA (milk enzyme) [Bos taurus]; EDTA (inhibition of enzyme from kidney and small intestine, no inhibition of enzyme from skin and seminal vesivles) [Rattus norvegicus]; KCN [Rattus norvegicus]; L-(alphaS,5S)-alpha-Amino-3-chloro-4,5-dihydro-5-isoxazoleacetic acid [Rattus norvegicus]
KM: 0.25 mM for O2 [Rattus norvegicus]; 0.5 mM for GSH [Rattus norvegicus]
Localisation: cytosol [Rattus norvegicus]; plasma membrane (associated to basal-lateral region of the plasma membrane) [Rattus norvegicus]; vesicular fraction [Bos taurus]
Source tissue: kidney [Rattus norvegicus]; milk [Rattus norvegicus, Bos taurus]; seminal vesicle [Rattus norvegicus]; skin [Rattus norvegicus]; small intestine [Rattus norvegicus]
pH optimum: 7.4 [Rattus norvegicus]

Kaul, D.; Dhawan, V.; Kaur, M. Evidence and nature of a novel thiol-oxidase in human platelets (1996), Mol. Cell. Biochem., 159, 81-84.
Organisms: Homo sapiens
Natural substrates and products: the enzyme may provide a crucial switch for the regulation of receptor-Ck-dependent mevalonate pathway
Substrates and products: dithiothreitol + O2 -> ? + H2O
Source tissue: platelet
Molecular weight: 47000 Da (gel filtration)

Raje, S.; Glynn, N.M.; Thorpe, C. A continuous fluorescence assay for sulfhydryl oxidase (2002), Anal. Biochem., 307, 266-272.
Organisms: Bos taurus, Gallus gallus, Homo sapiens, Sus scrofa
Substrates and products: dithiothreitol + O2 -> ? + H2O [Gallus gallus, Homo sapiens, Sus scrofa]
Specific activity: a continuous fluorescence assay for sulfhydryl oxidase [Gallus gallus, Homo sapiens, Sus scrofa, Bos taurus]
Source tissue: egg (egg white) [Gallus gallus]; kidney [Sus scrofa]; tear [Homo sapiens]

Lange, H.; Lisowsky, T.; Gerber, J.; Muhlenhoff, U.; Kispal, G.; Lill, R. An essential function of the mitochondrial sulfhydryl oxidase Erv1p/ALR in the maturation of cytosolic Fe/S proteins (2001), EMBO Rep., 2, 715-720.
Organisms: Saccharomyces cerevisiae
Natural substrates and products: essential function of the mitochondrial sulfhydryl oxidase Erv1p/ALR in the maturation of cytosolic but not of mitochondrial Fe-S proteins
Localisation: mitochondrion (intermembrane space)

Hoober, K.L.; Sheasley, S.L.; Gilbert, H.F.; Thorpe, C. Sulfhydryl oxidase from egg white. A facile catalyst for disulfide bond formation in proteins and peptides (1999), J. Biol. Chem., 274, 22147-22150.
Organisms: Gallus gallus
Natural substrates and products: possible role for oxidase in protein secretory pathway
Substrates and products: GSH + O2 + O2 -> GSSG + H2O; N-acetyl-EAQCGTS + O2 -> ? + H2O; reduced aldolase + O2 -> aldolase + H2O; reduced insulin A chain + O2 -> insulin A chain + H2O; reduced insulin B chain + O2 -> insulin B chain + H2O; reduced lysozyme + O2 -> lysozyme disulfide + H2O2; reduced ovalbumin + O2 -> ovalbumin + H2O; reduced pyruvate kinase + O2 -> pyruvate kinase + H2O; reduced riboflavin-binding protein + O2 -> riboflavin-binding protein + H2O; reduced ribonuclease + O2 <=> ribonuclease + H2O; reduced ribunuclease + O2 -> renatured ribonuclease + H2O
Cofactors: FAD (dependent on)
KM: 0.11 mM for reduced lysozyme (expressed per thiol basis); 0.115 mM for Reduced ribonuclease (expressed per thiol basis); 0.16 mM for reduced aldolase (expressed per thiol basis); 0.215 mM for reduced insulin A chain (expressed per thiol basis); 0.23 mM for reduced riboflavin-binding protein (expressed per thiol basis); 0.3 mM for reduced insulin B chain (expressed per thiol basis); 0.33 mM for reduced ovalbumin (expressed per thiol basis); 1.25 mM for reduced pyruvate kinase (expressed per thiol basis); 1.72 mM for N-acetyl-EAQCGTS (expressed per thiol basis); 20 mM for GSH
Source tissue: egg (egg white)

Gerber, J.; Muhlenhoff, U.; Hofhaus, G.; Lill, R.; Lisowsky, T. Yeast Erv2p is the first microsomal FAD-linked sulfhydryl oxidase of the Erv1p/Alrp protein family (2001), J. Biol. Chem., 276, 23486-23491.
Organisms: Saccharomyces cerevisiae
Natural substrates and products: Erv2p functions in the generation of microsomal disulfide bonds acting in parallel with Ero1p, the essential FAD-dependent oxidase of protein disulfide isomerase
Cofactors: FAD (enzyme is linked to FAD)
Localisation: microsome
Cloning: expression in Escherichia coli

Benayoun, B.; Esnard-Feve, A.; Castella, S.; Courty, Y.; Esnard, F. Rat seminal vesicle FAD-dependent sulfhydryl oxidase. Biochemical characterization and molecular cloning of a member of the new sulfhydryl oxidase/quiescin Q6 gene family (2001), J. Biol. Chem., 276, 13830-13837.
Organisms: Rattus norvegicus
Protein: Qsox1 (Q6IUU3)
Substrates and products: dithiothreitol + O2 -> ? + H2O (product: production of H2O2)
Cofactors: FAD (dependent on)
Source tissue: epididymis (high activity); heart (small amounts); kidney (small amounts); liver (small amounts); lung (small amounts); prostate gland (small amounts); seminal vesicle (fluid, high activity); spleen (small amounts); testis (small amounts)
Post-translational modification: glycoprotein (two potential sites for N-glycosylation. One of them is used and the 64000 Da purified protein is transformed to 61000 da by the action of endoglycosidase F)
Subunits: x * 64000, SDS-PAGE
Molecular weight: 64000 Da (x * 64000, SDS-PAGE)
Cloning: expression in Chineses hamster ovary epithelium cells

Hoober, K.L.; Joneja, B.; White, H.B.; Thorpe, C. A sulfhydryl oxidase from chicken egg white (1996), J. Biol. Chem., 271, 30510-30516.
Organisms: Gallus gallus
Substrates and products: 2-mercaptoethanol + O2 -> ? + H2O; dithiothreitol + O2 -> ? + H2O (anaerobically, the ferricenium ion is a facile alternative electron acceptor; product: production of H2O2); GSH + O2 + O2 -> GSSG + H2O; L-Cys + O2 -> ? + H2O
Cofactors: FAD
Inhibitors (-): iodoacetamide
KM: 0.15 mM for dithiothreitol; 10.9 mM for L-Cys; 20 mM for GSH; 54 mM for 2-mercaptoethanol
kcat: 17.2 s-1 for dithiothreitol; 20.3 s-1 for 2-mercaptoethanol; 21.3 s-1 for L-Cys; 23.1 s-1 for GSH
Source tissue: egg (egg white)
Post-translational modification: glycoprotein
Subunits: dimer (2 * 93000, SDS-PAGE)
Molecular weight: 93000 Da (2 * 93000, SDS-PAGE); 202000 Da (gel filtration)
pH optimum: 7.5
pH range: 5-11 (pH 5.0: about 40% of maximal activity, pH 11: about 70% of maximal activity)
Storage: -20°C, stable for months

Musard, J.F.; Sallot, M.; Dulieu, P.; Fraichard, A.; Ordener, C.; Remy-Martin, J.P.; Jouvenot, M.; Adami, P. Identification and expression of a new sulfhydryl oxidase SOx-3 during the cell cycle and the estrus cycle in uterine cells (2001), Biochem. Biophys. Res. Commun., 287, 83-91.
Organisms: Cavia porcellus
Protein: QSOX1 (O08841)
Natural substrates and products: sulfhydryl oxidase Sox-3 can be implicated in the negative cell cycle control
Cofactors: FAD
Source tissue: endometrial cell line (endometrial cells. Enzyme level increases during a serum depletion-induced quiescence, decreases when cells enter the g1 phase after serum stimulation, and is restored during the S and G2/M phases); uterine endometrium; uterus (epithelial cells)

Hoober, K.L.; Thorpe, C. Egg white sulfhydryl oxidase: kinetic mechanism of the catalysis of disulfide bond formation (1999), Biochemistry, 38, 3211-3217.
Organisms: Gallus gallus
Natural substrates and products: the enzyme may play an important role in the introduction of disulfide bridges in egg white proteins
Substrates and products: dithiothreitol + O2 -> ? + H2O; GSH + O2 + O2 -> GSSG + H2O (product: production of H2O2); reductively denatured ribonuclease A + O2 -> renatured ribonuclease + H2O (product: production of H2O2)
Cofactors: FAD (contains FAD)

Lee, J.E.; Hofhaus, G.; Lisowsky, T. Erv1p from Saccharomyces cerevisiae is FAD-linked sulfhydryl oxidase (2000), FEBS Lett., 477, 62-66.
Organisms: Saccharomyces cerevisiae
Substrates and products: reduced lysozyme + O2 -> lysozyme disulfide + H2O2
Cofactors: FAD (firmly attached but nut covalently linked to the protein); FAD (one molecule of FAD per subunit)
Cloning: expression in Escherichia coli

Thorpe, C.; Hoober, K.L.; Raje, S.; Glynn, N.M.; Burnside, J.; Turi, G.K.; Coppock, D.L. Sulfhydryl oxidases: emerging catalysts of protein disulfide bond formation in eukaryotes (2002), Arch. Biochem. Biophys., 405, 1-12.
Organisms: Aspergillus niger, Cavia porcellus, Gallus gallus, Trypanosoma brucei, Homo sapiens, Rattus norvegicus, Saccharomyces cerevisiae
Protein: QSOX1 (O00391) (gene QSOX1) [Homo sapiens]; Qsox1 (Q6IUU3) (gene QSOX1) [Rattus norvegicus]; 2 isozymes Evr1p and Evr2p [Saccharomyces cerevisiae]
Reaction and mechanism: 2 R'C(R)SH + O2 = R'C(R)S-S(R)CR' + H2O2 (mechanistic scheme) [Gallus gallus]; 2 R'C(R)SH + O2 = R'C(R)S-S(R)CR' + H2O2 (the CXXC motif in the active site sequence of Erv2p is catalytically essential, reaction mechanism involving reactive cysteine residues C121 and C124 of the A subunit, and C176 and C178 of the B subunit) [Saccharomyces cerevisiae]
Natural substrates and products: insulin A and B chains + O2 -> disulfide of insulin A and B chains + H2O2 [Gallus gallus]; lysozyme + O2 -> lysozyme disulfide + H2O2 [Gallus gallus]; Evr1p is involved in cellular iron homeostasis, physiological role of the ERV1/ALR family enzymes, overview [Saccharomyces cerevisiae]; preferred substrates are protein or peptide sulfhydryl groups, even of denatured cytoplasmic proteins, low molecular weight thiols, such as cysteine or glutathione, are poorer substrates [Gallus gallus]; ovalbumin + O2 -> ovalbumin disulfide + H2O2 [Gallus gallus]; R-SH + O2 -> R-S-S-R + H2O2 [Cavia porcellus, Saccharomyces cerevisiae, Trypanosoma brucei]; R-SH + O2 => R-S-S-R + H2O2 [Aspergillus niger]; R-SH + O2 -> R-S-S-R + H2O2 (enzyme plays a significant role in oxidative folding of a large variety of proteins) [Gallus gallus, Rattus norvegicus, Homo sapiens]; riboflavin-binding protein + O2 -> riboflavin-binding protein disulfide + H2O2 [Gallus gallus]; RNase A + O2 -> RNase A disulfide + H2O2 [Gallus gallus]
Substrates and products: dithiothreitol + O2 -> dithiothreitol disulfide + H2O2 [Gallus gallus]; dithiothreitol + O2 <=> dithiothreitol disulfide + H2O2 [Rattus norvegicus]; dithiothreitol + O2 -> dithiothreitol disulfide + H2O2 (Evr2p, not Evr1p) [Saccharomyces cerevisiae]; glutathione + O2 -> glutathione disulfide + H2O2 [Gallus gallus, Rattus norvegicus]; glutathione + O2 -> glutathione disulfide + H2O2 (best small thiol substrate) [Aspergillus niger]; glutathione + O2 -> glutathione disulfide + H2O2 (Evr2p, not Evr1p) [Saccharomyces cerevisiae]; lysozyme + O2 -> lysozyme disulfide + H2O2 (Evr1p) [Saccharomyces cerevisiae]; low activity with reduced proteins [Aspergillus niger]; R-SH + O2 -> R-S-S-R + H2O2 [Rattus norvegicus, Homo sapiens]; R-SH + O2 -> R-S-S-R + H2O2 (best substrates are cysteine residues in reduced proteins) [Gallus gallus]; RNase A + O2 -> RNase A disulfide + H2O2 [Rattus norvegicus]; RNase A + O2 -> RNase A disulfide + H2O2 (low activity) [Aspergillus niger]
Cofactors: FAD [Aspergillus niger]; FAD (small FAD-binding domain) [Cavia porcellus, Trypanosoma brucei, Rattus norvegicus, Homo sapiens]; FAD (small FAD-binding domain, 1 molecule per subunit) [Gallus gallus]; enzyme contains a thioredoxin and a ERV1 domain [Trypanosoma brucei]; enzyme contains a thioredoxin and an ERV1 domain [Saccharomyces cerevisiae]; enzyme contains a thioredoxin domain [Cavia porcellus, Rattus norvegicus, Homo sapiens]; enzyme contains a thioredoxin domain, 1 redox-active disulfide per subunit [Gallus gallus]; redox-active disulfide involved in catalysis [Aspergillus niger]
Metals and ions: Iron (enzyme contains a FeS center) [Saccharomyces cerevisiae]
Activators (+): enzyme expression in endometrial glandular epithelium is inducible by estradiol in presence of cycloheximide, and by serum deprivation [Cavia porcellus]; enzyme QSOX1 expression in fibroblasts is inducible by serum deprivation [Homo sapiens]
KM: the activity with small thiols is dominated by the Km value [Gallus gallus, Rattus norvegicus]; 0.0046 mM for O2 [Gallus gallus]; 0.02 mM for glutathione [Gallus gallus]; 0.7 mM for dithiothreitol [Rattus norvegicus]; 4.4 mM for glutathione [Rattus norvegicus]; 6.9 mM for DTT (Evr2p) [Saccharomyces cerevisiae]
kcat: 0.002 s-1 for RNAse A (thiol per second) [Aspergillus niger]; 3.5 s-1 for DTT (3°C) [Gallus gallus]; 4 s-1 for DTT (Evr2p) [Saccharomyces cerevisiae]; 20 s-1 for DTT (25°C) [Gallus gallus]; 66.67 s-1 for glutathione [Aspergillus niger]
Localisation: apocrine cell [Homo sapiens]; cytoplasm [Saccharomyces cerevisiae]; endoplasmic reticulum [Saccharomyces cerevisiae, Homo sapiens]; extracellular [Saccharomyces cerevisiae]; extracellular (egg white) [Gallus gallus]; extracellular (secretion by fungal mycelium) [Aspergillus niger]; extracellular (seminal vesicles) [Homo sapiens]; Golgi apparatus [Homo sapiens]; mitochondrial intermembrane space (high concentration of Evr1p) [Saccharomyces cerevisiae]; nucleus [Saccharomyces cerevisiae]
Source tissue: egg white [Gallus gallus]; endometrium (glandular epithelial cells) [Cavia porcellus]; epididymis (high content) [Rattus norvegicus]; epithelium (endometrial glandular) [Cavia porcellus]; fibroblast (high expression level of QSOX1) [Homo sapiens]; wide tissue distribution [Gallus gallus]; tissue expression and distribution [Rattus norvegicus]; tissue expression and distribution, high enzyme concentration in cell types associated with heavy secretory loads [Homo sapiens]; mycelium (secretion of enzyme) [Aspergillus niger]; oviduct (secretory tissue) [Gallus gallus]; seminal vesicle (high content) [Rattus norvegicus]
Post-translational modification: glycoprotein (highly glycosylated) [Gallus gallus]
Subunits: dimer [Saccharomyces cerevisiae]; dimer (2 * 53000) [Aspergillus niger]; dimer (2 * 90000, about) [Gallus gallus]; monomer (1 * 65000, about) [Rattus norvegicus]; structure [Gallus gallus]; structure, active site structure containinbg a CXXC motif [Saccharomyces cerevisiae]
Molecular weight: 53000 Da (2 * 53000) [Aspergillus niger]; 65000 Da (1 * 65000, about) [Rattus norvegicus]; 90000 Da (2 * 90000, about) [Gallus gallus]
Crystal structure: Erv2p, X-ray diffraction structure determination and analysis [Saccharomyces cerevisiae]
Cloning: DNA and amino acid sequence determination and analysis, gene structure [Gallus gallus, Cavia porcellus, Trypanosoma brucei, Rattus norvegicus]; genes ERV1 and ERV2, DNA and amino acid sequence determination and analysis, gene structure, phylogenetic analysis [Saccharomyces cerevisiae]; genes QSCN6 or QSOX1, and QSOX2, DNA and amino acid sequence determination and analysis, QSCN6 or QSOX1 is located on chromosome 1q25.2, QSOX2 on chromosome 9q34, gene structure [Homo sapiens]
Names used: Erv1p [Saccharomyces cerevisiae]; ERv2p [Saccharomyces cerevisiae]; enzyme belongs to the ERV1/ALR family [Saccharomyces cerevisiae]; enzyme is a member of the Quiescin-sulfhydryl oxidase QSOX family [Gallus gallus, Cavia porcellus, Trypanosoma brucei, Rattus norvegicus, Homo sapiens]; QSCN6 [Homo sapiens]; QSOX [Gallus gallus, Cavia porcellus, Trypanosoma brucei, Rattus norvegicus]; QSOx1 [Homo sapiens]; QSOX2 [Homo sapiens]; Quiescin Q6 [Homo sapiens]; Quiescin-sulfhydryl oxidase [Gallus gallus, Cavia porcellus, Trypanosoma brucei, Rattus norvegicus, Homo sapiens]; sulfhydryl oxidase [Gallus gallus, Cavia porcellus, Aspergillus niger, Trypanosoma brucei, Rattus norvegicus, Homo sapiens]

Brohawn, S.G.; Miksa, I.R.; Thorpe, C. Avian sulfhydryl oxidase is not a metalloenzyme: adventitious binding of divalent metal ions to the enzyme (2003), Biochemistry, 42, 11074-11082.
Organisms: Gallus gallus
Natural substrates and products: R-SH + O2 => R-S-S-R + H2O2
Substrates and products: dithiothreitol + O2 => dithiothreitol disulfide + H2O2; pancreatic RNase + O2 => pancreatic RNase disulfide + H2O2
Cofactors: FAD (flavoprotein, 1 FAD molecule per enzyme subunit with 1 phosphorus atom per FAD as cofactor of the cofactor)
Metals and ions: no metalloenzyme; Phosphorus (6.60 atoms per subunit/FAD, cofactor of the FAD)
Inhibitors (-): Cu2+ (modeling of metal binding); Zn2+ (weak binding to the four-electron-reduced enzyme, rapid inhibition, modeling of metal binding)
Source tissue: egg white
pH optimum: 7.5 (assay at)
Temperature optimum: 25 °C (assay at)
Purification: from egg white, preparation of apoprotein
Names used: enzyme belongs to the sulfhydryl oxidase/Quiescin Q6 family; QSOX; sulfhydryl oxidase

Raje, S.; Thorpe, C. Inter-domain redox communication in flavoenzymes of the quiescin/sulfhydryl oxidase family: role of a thioredoxin domain in disulfide bond formation (2003), Biochemistry, 42, 4560-4568.
Organisms: Gallus gallus
Natural substrates and products: R-SH + O2 => R-S-S-R + H2O2 (oxidation of protein or peptide sulfhydryl groups to disulfides with a concomitant reduction of molecular oxygen to peroxide)
Substrates and products: dithiothreitol + O2 => dithiothreitol disulfide + H2O2 (intact enzyme and 60-kDa-enzyme fragment); a 30 kDa enzyme fragment shows no catalytic activity of its own; RNase A + O2 => RNase A disulfide + H2O2 (intact enzyme, but not 60-kDa-enzyme fragment)
Cofactors: FAD (required for activity, binding domain is located on the 60-kDa-enzyme fragment, electron-transfer mechanism in the native enzyme and the 60 kDA enzyme fragment)
KM: 0.14 mM for DTT (native enzyme, pH 7.5); 12.5 mM for DTT (60 kDa enzyme fragment, pH 7.5)
kcat: 1013 s-1 for DTT (native enzyme, pH 7.5)
Source tissue: egg white
Post-translational modification: glycoprotein (heavy glycosylation of the 60-kDa-enzyme fragment)
Subunits: x * 100000, native enzyme, SDS-PAGE; 2 enzyme fragments by partial proteolysis: a 30 kDa nonglycosylated monomeric fragment containing a thioredoxin domain with a CXXC motif, and a 60 kDa glycosylated dimeric fragment with bound FAD and catalytic activity, the latter different from intact enzyme activity
Molecular weight: 100000 Da (x * 100000, native enzyme, SDS-PAGE)
pH optimum: 7.5 (assay at)
Purification: intact enzyme and proteolytically cleaved enzyme in 30 kDa and 60 kDa fragments
Names used: enzyme belongs to the sulfhydryl oxidase/Quiescin Q6 family; QSOX; sulfhydryl oxidase

Farrell, S.R.; Thorpe, C. Augmenter of liver regeneration: a flavin-dependent sulfhydryl oxidase with cytochrome c reductase activity (2005), Biochemistry, 44, 1532-1541.
Organisms: Homo sapiens
Natural substrates and products: enzyme might communicate with the respiratory chain via the mediation of cytochrome c; R-SH + O2 => R-S-S-R + H2O2
Substrates and products: dithiothreitol + O2 => dithiothreitol disulfide + H2O2 (the enzyme forms large amounts of neutral semiquinone, which arises between flavin centers within the dimer, during aerobic turnover with DTT); dithiothreitol + reduced cytochrome c -> dithiothreitol disulfide + oxidized cytochrome c (cytochrome c is about 100fold more effective than O2 as reducing cosubstrate); R-SH + O2 => R-S-S-R + H2O2 (disulfide bridge C15-C124 is not required for activity)
Cofactors: FAD (dependent on)
KM: redox potential of wild-type and mutant enzymes; 1.3 mM for dithiothreitol (pH 7.5, 25°C, recombinant mutant C15A); 1.7 mM for dithiothreitol (pH 7.5, 25°C, recombinant mutant C15A/C74A/C85A/C124A); 1.8 mM for dithiothreitol (pH 7.5, 25°C, recombinant mutant C124A); 2 mM for dithiothreitol (pH 7.5, 25°C, recombinant mutants C74A/C85A and C15A/C124A); 2.1 mM for dithiothreitol (pH 7.5, 25°C, recombinant wild-type enzyme)
kcat: 0.83 s-1 for dithiothreitol (pH 7.5, 25°C, recombinant mutant C74A/C85A); 0.87 s-1 for dithiothreitol (pH 7.5, 25°C, recombinant mutant C15A); 0.9 s-1 for dithiothreitol (pH 7.5, 25°C, recombinant mutant C124A); 0.95 s-1 for dithiothreitol (pH 7.5, 25°C, recombinant mutant C15A/C124A); 1.1 s-1 for dithiothreitol (pH 7.5, 25°C, recombinant wild-type enzyme); 1.25 s-1 for dithiothreitol (pH 7.5, 25°C, recombinant mutant C15A/C74A/C85A/C124A)
Source tissue: liver
Variants: C124A (site-directed mutagenesis, slightly reduced activity compared to the wild-type enzyme); C15A (site-directed mutagenesis, increased activity compared to the wild-type enzyme); C15A/C124A (site-directed mutagenesis, decreased activity compared to the wild-type enzyme); C15A/C74A/C85A/C124A (site-directed mutagenesis, increased activity compared to the wild-type enzyme); C74A/C85A (site-directed mutagenesis, decreased activity compared to the wild-type enzyme)
Subunits: dimer (monomers are linked via a disulfide bridge C15-C124, which is not critical for dimer formation, structure modeling using the enzymes crystal structure)
pH optimum: 7.5 (assay at)
Temperature optimum: 25 °C (assay at)
Cloning: overexpression of wild-type and mutant liver enzymes in Escherichia coli strain BL21(DE3) with a longer or shorter linker His-tag, overview
Purification: recombinant His-tagged wild-type and mutant liver enzymes from Escherichia coli strain BL21(DE3)
Names used: ALR (augmenter of liver regeneration); hepatopoietin; enzyme belongs to the sulfhydryl oxidase/Quiescin Q6 family; QSOX; quiescin-like flavin-dependent sulfhydryl oxidase; sulfhydryl oxidase